2-oxobutanoate degradation
Source: HumanCyc, through Pathway Commons. Organism: Homo sapiens.
The pairs below are inferred automatically from reactions and complexes. Any citations are for those, not for the pair itself.

Relations between its molecules:
- Each of BCKDHA, BCKDHB, DBT, DLD catalyses a step that precedes the step catalysed by PCCA, PCCB [PMID 3718468, 8434582].
- MCEE catalyses a step that precedes the step catalysed by MMUT [PMID 1346616, 1670635, 1970180, 1977311, 2567699, 7909321 and 13 more].
- Each of PCCA, PCCB catalyses a step that precedes the step catalysed by MCEE [PMID 3460076, 6765947, 8188292, 8434582, 11481338, 13752080 and 2 more].
- 2-oxobutanoate is consumed under control of BCKDHA, BCKDHB, DBT, DLD [PMID 3718468].
- Each of hydrogencarbonate, propionyl-CoA(4-) is consumed under control of PCCA, PCCB [PMID 3460076, 8188292, 8434582].
- coenzyme A(4-) is consumed under control of BCKDHA, DBT [PMID 1429740, 2188967, 2365818, 2914958, 3718468, 7918575 and 4 more]; BCKDHB [PMID 1429740, 2188967, 2365818, 2699399, 2914958, 3718468 and 6 more]; DLD [PMID 1429740, 1542694, 2188967, 2365818, 2914958, 3174635 and 16 more].
- (R)-methylmalonyl-CoA(5-) is consumed under control of MMUT [PMID 1346616, 8990001].
- (S)-methylmalonyl-CoA(5-) is consumed under control of MCEE [PMID 11481338].
- 2-oxobutanoate is used to produce propionyl-CoA(4-) [PMID 283398, 2649080, 3718468, 9381974].
- Each of hydrogencarbonate, propionyl-CoA(4-) is used to produce (S)-methylmalonyl-CoA(5-) [PMID 3460076, 8188292].
- coenzyme A(4-) is used to produce propionyl-CoA(4-) [PMID 283398, 676035, 1121274, 1527093, 1679347, 1703300 and 33 more].
- (R)-methylmalonyl-CoA(5-) is used to produce succinyl-CoA(5-) [PMID 8990001].
- (S)-methylmalonyl-CoA(5-) is used to produce (R)-methylmalonyl-CoA(5-) [PMID 11481338].
- Each of BCKDHA, BCKDHB, DBT, DLD controls production of propionyl-CoA(4-) [PMID 3718468].
- MCEE controls production of (R)-methylmalonyl-CoA(5-) [PMID 11481338].
- MMUT controls production of succinyl-CoA(5-) [PMID 1346616, 2567699, 8990001, 12438653, 15523652, 16281286 and 3 more].
- Each of PCCA, PCCB controls production of (S)-methylmalonyl-CoA(5-) [PMID 3460076, 8188292, 8434582].
- 2-oxobutanoate reacts with coenzyme A(4-) [PMID 283398, 2649080, 3718468, 9381974].
- hydrogencarbonate reacts with propionyl-CoA(4-) [PMID 3460076, 8188292].
- Found in complexes with one another: BCKDHA, BCKDHB, DBT, DLD [PMID 3593587, 10745006, 14681455, 17329260].
- Found in complexes with one another: PCCA, PCCB [PMID 6765947, 14681455, 20725044, 29033250].

Genes (8): BCKDHA, BCKDHB, DBT, DLD, MCEE, MMUT, PCCA, PCCB
Small molecules (7): (R)-methylmalonyl-CoA(5-); (S)-methylmalonyl-CoA(5-); 2-oxobutanoate; coenzyme A(4-); hydrogencarbonate; propionyl-CoA(4-); succinyl-CoA(5-)